Pathway: Autophagy - animal
KEGG reference pathway map04140
Class: Cellular Processes > Transport and catabolism

Autophagy (or macroautophagy) is a cellular catabolic pathway involving in protein degradation, organelle turnover, and non-selective breakdown of cytoplasmic components, which is evolutionarily conserved among eukaryotes and exquisitely regulated. This progress initiates with production of the autophagosome, a double-membrane intracellular structure of reticular origin that engulfs cytoplasmic contents and ultimately fuses with lysosomes for cargo degradation. Autophagy is regulated in response to extra- or intracellular stress and signals such as starvation, growth factor deprivation and ER stress. Constitutive level of autophagy plays an important role in cellular homeostasis and maintains quality control of essential cellular components.

Interactions and regulation
The complex of IGF1R + INS activates IRS1 group (IRS1, IRS2, IRS3, IRS4).
The complex of IGF1R + INS indirectly activates HRAS group (HRAS, KRAS, NRAS, MRAS, RRAS, RRAS2).
IRS1 group activates PIK3CA_B_D/PIK3R1_2_3.
PIK3CA_B_D/PIK3R1_2_3 activates Phosphatidylinositol-3,4,5-trisphosphate by phosphorylation.
Phosphatidylinositol-3,4,5-trisphosphate activates PDPK1.
PDPK1 activates AKT by phosphorylation.
AKT inhibits the complex of TSC2 + TSC1 by phosphorylation.
The complex of TSC2 + TSC1 inhibits RHEB.
RHEB activates the complex of RAPTOR + DEPTOR + MTOR + AKT1S1 + MLST8.
The complex of RAPTOR + DEPTOR + MTOR + AKT1S1 + MLST8 activates IGBP1 and RPS6KB.
The complex of RAPTOR + DEPTOR + MTOR + AKT1S1 + MLST8 inhibits ULK1/ULK2 and ATG13 by phosphorylation.
RPS6KB indirectly inhibits IRS1 group.
IGBP1 activates PPP2C.
PPP2C inhibits ULK1/ULK2 by dephosphorylation.
ULK1/ULK2 activates ATG2, RB1CC1, ATG13, BECN, AMBRA1 and SMCR8 by phosphorylation.
ULK1/ULK2 activates ATG14L.
ULK1/ULK2 binds ATG101.
ATG13 activates ATG9, ATG14L and VMP1.
ATG13 binds RB1CC1 and ATG101.
RB1CC1 activates ATG16L1/ATG16L2.
VMP1 activates BECN.
BECN activates NRBF2 and PIK3C3.
NRBF2 activates PIK3C3.
PIK3C3 activates 1-Phosphatidyl-D-myo-inositol by phosphorylation.
ATG14L activates NRBF2.
ATG14L binds BECN.
ATG2 binds WIPI1_2/WDR45.
WIPI1_2/WDR45 activates ATG16L1/ATG16L2.
AMBRA1 activates BECN by phosphorylation.
AMBRA1 activates TRAF6.
TRAF6 activates ULK1/ULK2 by ubiquitination.
HRAS group indirectly activates PDPK1.
HRAS group activates RAF1.
RAF1 activates MAP2K1/MAP2K2 by phosphorylation.
MAP2K1/MAP2K2 activates ERK by phosphorylation.
ERK activates the complex of TSC2 + TSC1 by phosphorylation.
PTEN inhibits Phosphatidylinositol-3,4,5-trisphosphate by dephosphorylation.
DEPTOR inhibits MTOR.
The complex of TBK1 + TANK activates SMCR8 by phosphorylation.
The complex of C9ORF72 + WDR41 + SMCR8 activates RAB8A/RAB39B.
RAB8A/RAB39B binds GDP.
RAB8A/RAB39B binds GTP.
RAB8A/RAB39B activates SQSTM1.
RAB1A activates C9ORF72.
C9ORF72 binds ULK1/ULK2, ATG13 and RB1CC1.
HIF1A indirectly activates DDIT4 and BNIP3.
BNIP3 inhibits RHEB and the complex of BCL2 + BCL2L1.
The complex of BCL2 + BCL2L1 inhibits BECN.
DDIT4 activates the complex of TSC2 + TSC1.
PRKCD activates JNK.
JNK inhibits the complex of BCL2 + BCL2L1 by phosphorylation.
The complex of RRAGA_B + RRAGC_D activates the complex of RAPTOR + DEPTOR + MTOR + AKT1S1 + MLST8.
MLST8 binds MTOR.
CAMKK2 activates PRKAA by phosphorylation.
PRKAA activates the complex of TSC2 + TSC1 by phosphorylation.
PRKAA inhibits RAPTOR by phosphorylation.
RAPTOR binds MTOR.
MAP3K7 activates PRKAA by phosphorylation.
PKA inhibits PRKAA, ULK1/ULK2, ATG13 and GABARAP/MAP1LC by phosphorylation.
PKA activates AKT1S1 by phosphorylation.
AKT1S1 inhibits MTOR and RAPTOR.
ITPR1 inhibits BECN.
TP53INP2 activates VMP1 and GABARAP/MAP1LC.
STX17 activates ATG14L.
SUPT20H activates ATG9.
SH3GLB1 activates UVRAG and ATG9.
UVRAG indirectly inhibits ATG14L.
UVRAG activates RUBCN and BECN.
RUBCN indirectly inhibits PIK3C3.
PRAP1 indirectly activates STK11.
STK11 activates PRKAA by phosphorylation.
ERN1 indirectly activates JNK.
EIF2AK3 phosphorylates EIF2S1.
EIF2AK4 phosphorylates EIF2S1.
DAPK activates BECN by phosphorylation.
BAD inhibits the complex of BCL2 + BCL2L1.
HMGB1 activates BECN.
PIK3R4 activates PIK3C3.
MTMR3_4 inhibits 1-Phosphatidyl-1D-myo-inositol 3-phosphate by dephosphorylation.
1-Phosphatidyl-1D-myo-inositol 3-phosphate activates WIPI1_2/WDR45 and ZFYVE1.
MTMR14 inhibits 1-Phosphatidyl-1D-myo-inositol 3-phosphate by dephosphorylation.
ATG7 activates ATG12 and GABARAP/MAP1LC.
ATG12 binds ATG5.
ATG10L activates ATG12.
ATG16L1/ATG16L2 binds the complex of ATG5 + ATG12.
RAB33B activates ATG16L1/ATG16L2.
The complex of ATG12 + ATG5 + ATG16L1/ATG16L2 activates ATG3.
The complex of ATG12 + ATG5 + ATG16L1/ATG16L2 indirectly activates GABARAP/MAP1LC.
ATG3 activates GABARAP/MAP1LC.
PRKCQ indirectly activates GABARAP/MAP1LC.
ATG4 activates GABARAP/MAP1LC.
CFLAR inhibits ATG3.
Phosphatidylethanolamine binds GABARAP/MAP1LC.
GABARAP/MAP1LC binds SQSTM1 group (SQSTM1, NBR1, OPTN, CALCOCO2, TAX1BP1, WDFY3).
SQSTM1 group binds UBB group (UBB, UBB_C, RP-L40e, RP-S27Ae).
STX17 binds SNAP29.
SNAP29 binds VAMP8.
YKT6 binds SNAP29.
SNAP29 binds STX7.
GABARAP/MAP1LC binds EPG5, PLEKHM1, VPS11 group (VPS11, VPS16, VPS18, VPS33A, VPS39, VPS41), BIRC6 and GORASP.
EPG5 binds RAB7A/RAB7B.
GORASP binds LAMP1_2.
VPS11 group binds RAB7A/RAB7B.
PLEKHM1 binds RAB7A/RAB7B.

Orthologs on the map
phosphatidylinositol 3-kinase (PIK3C3, VPS34, K00914) [EC 2.7.1.137]: human PIK3C3; budding yeast VPS34
phosphatidylinositol-4,5-bisphosphate 3-kinase catalytic subunit alpha/beta/delta (PIK3CA_B_D, K00922) [EC 2.7.1.153]: human PIK3CA, PIK3CB, PIK3CD, PIK3CG
phosphatidylinositol-3,4,5-trisphosphate 3-phosphatase and dual-specificity protein phosphatase PTEN (PTEN, K01110) [EC 3.1.3.16, 3.1.3.48, 3.1.3.67]: human PTEN; budding yeast TEP1
cathepsin B (CTSB, K01363) [EC 3.4.22.1]: human CTSB
cathepsin L (CTSL, K01365) [EC 3.4.22.15]: human CTSL
cathepsin D (CTSD, K01379) [EC 3.4.23.5]: human CTSD
Bcl-2-antagonist of cell death (BAD, K02158): human BAD
apoptosis regulator Bcl-2 (BCL2, K02161): human BCL2
phosphoinositide-3-kinase regulatory subunit alpha/beta/delta (PIK3R1_2_3, K02649): human P3R3URF-PIK3R3, PIK3R5, PIK3R1, PIK3R2, PIK3R3
GTPase HRas (HRAS, K02833): human HRAS
ubiquitin-large subunit ribosomal protein L40e (RP-L40e, RPL40, K02927): human UBA52; budding yeast RPL40A, RPL40B
ubiquitin-small subunit ribosomal protein S27Ae (RP-S27Ae, RPS27A, K02977): human RPS27A; budding yeast RPS31
TNF receptor-associated factor 6 (TRAF6, K03175) [EC 2.3.2.27]: human TRAF6
translation initiation factor 2 subunit 1 (EIF2S1, K03237): human EIF2S1; budding yeast SUI2
protein kinase A (PKA, K04345) [EC 2.7.11.11]: human PRKACA, PRKACB, PRKACG, PRKX; budding yeast TPK1, TPK3, TPK2
RAF proto-oncogene serine/threonine-protein kinase (RAF1, K04366) [EC 2.7.11.1]: human RAF1
mitogen-activated protein kinase kinase 1 (MAP2K1, MEK1, K04368) [EC 2.7.12.2]: human MAP2K1
mitogen-activated protein kinase kinase 2 (MAP2K2, MEK2, K04369) [EC 2.7.12.2]: human MAP2K2
mitogen-activated protein kinase 1/3 (ERK, MAPK1_3, K04371) [EC 2.7.11.24]: human MAPK1, MAPK3; budding yeast FUS3, KSS1
serine/threonine-protein phosphatase 2A catalytic subunit (PPP2C, K04382) [EC 3.1.3.16]: human PPP2CA, PPP2CB; budding yeast PPH21, PPH22
mitogen-activated protein kinase kinase kinase 7 (MAP3K7, TAK1, K04427) [EC 2.7.11.25]: human MAP3K7
mitogen-activated protein kinase 8/9/10 (c-Jun N-terminal kinase) (JNK, K04440) [EC 2.7.11.24]: human MAPK8, MAPK9, MAPK10
RAC serine/threonine-protein kinase (AKT, K04456) [EC 2.7.11.1]: human AKT3, AKT1, AKT2
insulin (INS, K04526): human INS
Bcl-2-like 1 (apoptosis regulator Bcl-X) (BCL2L1, bcl-xL, K04570): human BCL2L1
ribosomal protein S6 kinase beta (RPS6KB, K04688) [EC 2.7.11.1]: human RPS6KB1, RPS6KB2
CASP8 and FADD-like apoptosis regulator (CFLAR, FLIP, K04724): human CFLAR
inositol 1,4,5-triphosphate receptor type 1 (ITPR1, K04958): human ITPR1
insulin-like growth factor 1 receptor (IGF1R, CD221, K05087) [EC 2.7.10.1]: human IGF1R
TANK-binding kinase 1 (TBK1, K05410) [EC 2.7.11.10]: human TBK1
novel protein kinase C delta type (PRKCD, K06068) [EC 2.7.11.13]: human PRKCD, PRKCE, PRKCH, PRKCQ
3-phosphoinositide dependent protein kinase-1 (PDPK1, K06276) [EC 2.7.11.1]: human PDPK1; budding yeast PKH3, PKH1, PKH2
lysosomal-associated membrane protein 1/2 (LAMP1_2, CD107, K06528): human LAMP1, LAMP2
insulin receptor substrate 2 (IRS2, K07187): human IRS2
5'-AMP-activated protein kinase, catalytic alpha subunit (PRKAA, AMPK, K07198) [EC 2.7.11.31]: human PRKAA1, PRKAA2
serine/threonine-protein kinase mTOR (MTOR, FRAP, K07203) [EC 2.7.11.1]: human MTOR; budding yeast TOR1, TOR2
regulatory associated protein of mTOR (RAPTOR, K07204): human RPTOR; budding yeast KOG1
tuberous sclerosis 1 (TSC1, K07206): human TSC1
tuberous sclerosis 2 (TSC2, K07207): human TSC2
Ras homolog enriched in brain (RHEB, K07208): human RHEB; budding yeast RHB1
serine/threonine-protein kinase 11 (STK11, LKB1, K07298) [EC 2.7.11.1]: human STK11
calcium/calmodulin-dependent protein kinase kinase 2 (CAMKK2, K07359) [EC 2.7.11.17]: human CAMKK2
GTPase KRas (KRAS, KRAS2, K07827): human KRAS; budding yeast RAS2, RAS1
GTPase NRas (NRAS, K07828): human NRAS
Ras-related protein R-Ras (RRAS, K07829): human RRAS
Ras-related protein R-Ras2 (RRAS2, TC21, K07830): human RRAS2
Ras-related protein M-Ras (MRAS, K07831): human MRAS
Ras-related protein Rab-1A (RAB1A, K07874): human RAB1A; budding yeast YPT1
Ras-related protein Rab-7A (RAB7A, YPT7, K07897) [EC 3.6.5.2]: human RAB7A; budding yeast YPT7
Ras-related protein Rab-7B (RAB7B, K07898): human RAB7B
Ras-related protein Rab-8A (RAB8A, MEL, K07901): human RAB8A; budding yeast SEC4
Ras-related protein Rab-33B (RAB33B, K07920): human RAB33B
Ras-related protein Rab-39B (RAB39B, K07925): human RAB39B
target of rapamycin complex subunit LST8 (MLST8, GBL, K08266): human MLST8; budding yeast LST8
hypoxia-inducible factor 1 alpha (HIF1A, K08268): human HIF1A
serine/threonine-protein kinase ULK2 (ULK2, ATG1, K08269) [EC 2.7.11.1]: human ULK3, ULK1, ULK2; budding yeast ATG1
DNA-damage-inducible transcript 4 (DDIT4, REDD1, K08270): human DDIT4
autophagy-related protein 13 (ATG13, K08331): human ATG13; budding yeast ATG13
phosphoinositide-3-kinase, regulatory subunit 4 (PIK3R4, VPS15, K08333) [EC 2.7.11.1]: human PIK3R4; budding yeast VPS15
beclin (BECN, VPS30, K08334): human BECN2, BECN1; budding yeast VPS30
ubiquitin-like protein ATG12 (ATG12, K08336): human ATG12; budding yeast ATG12
ubiquitin-like modifier-activating enzyme ATG7 (ATG7, K08337): human ATG7; budding yeast ATG7
autophagy-related protein 5 (ATG5, K08339): human ATG5; budding yeast ATG5
GABA(A) receptor-associated protein (GABARAP, ATG8, K08341): human GABARAP, GABARAPL2, GABARAPL1; budding yeast ATG8
cysteine protease ATG4 (ATG4, K08342) [EC 3.4.22.-]: human ATG4A, ATG4B, ATG4C, ATG4D; budding yeast ATG4
ubiquitin-like-conjugating enzyme ATG3 (ATG3, K08343): human ATG3; budding yeast ATG3
syntaxin 7 (STX7, K08488): human STX7
syntaxin 17 (STX17, K08491): human STX17
synaptosomal-associated protein 29 (SNAP29, K08509): human SNAP47, SNAP29
vesicle-associated membrane protein 8 (VAMP8, K08512): human VAMP8
synaptobrevin homolog YKT6 (YKT6, K08516): human YKT6; budding yeast YKT6
ubiquitin B/C (UBB_C, K08770): human UBB, UBC; budding yeast UBI4
death-associated protein kinase (DAPK, K08803) [EC 2.7.11.1]: human DAPK1, DAPK3, DAPK2
serine/threonine-protein kinase/endoribonuclease IRE1 (ERN1, K08852) [EC 2.7.11.1, 3.1.26.-]: human ERN1; budding yeast IRE1
eukaryotic translation initiation factor 2-alpha kinase 3 (EIF2AK3, PERK, K08860) [EC 2.7.11.1]: human EIF2AK3
microtubule-associated protein 1 light chain (MAP1LC, K10435): human MAP1LC3BP1, MAP1LC3C, MAP1LC3B2, MAP1LC3B, MAP1LC3A
baculoviral IAP repeat-containing protein 6 (apollon) (BIRC6, BRUCE, K10586) [EC 2.3.2.23]: human BIRC6
high mobility group protein B1 (HMGB1, K10802): human HMGB1
endophilin-B1 (SH3GLB1, K11248): human SH3GLB1, SH3GLB2
TRAF family member-associated NF-kappa-B activator (TANK, K12650): human TANK
sequestosome 1 (SQSTM1, K14381): human SQSTM1
BCL2/adenovirus E1B 19 kDa protein-interacting protein 3 (BNIP3, K15464): human BNIP3
insulin receptor substrate 1 (IRS1, K16172): human IRS1
proline-rich AKT1 substrate 1 (AKT1S1, PRAS40, K16184): human AKT1S1
Ras-related GTP-binding protein A/B (RRAGA_B, K16185): human RRAGB, RRAGA; budding yeast GTR1
Ras-related GTP-binding protein C/D (RRAGC_D, K16186): human RRAGD, RRAGC; budding yeast GTR2
eukaryotic translation initiation factor 2-alpha kinase 4 (EIF2AK4, GCN2, K16196) [EC 2.7.11.1]: human EIF2AK4; budding yeast GCN2
insulin receptor substrate 3 (IRS3, K17445)
insulin receptor substrate 4 (IRS4, K17446): human IRS4
RB1-inducible coiled-coil protein 1 (RB1CC1, K17589): human RB1CC1
zinc finger FYVE domain-containing protein 1 (ZFYVE1, K17603): human ZFYVE1
immunoglobulin-binding protein 1 (IGBP1, TAP42, K17606): human IGBP1; budding yeast TAP42
ubiquitin-like-conjugating enzyme ATG10 (ATG10L, ATG10, K17888): human ATG10
beclin 1-associated autophagy-related key regulator (ATG14L, ATG14, K17889): human ATG14
autophagy-related protein 16-1 (ATG16L1, K17890): human ATG16L1
autophagy-related protein 2 (ATG2, K17906): human ATG2A, ATG2B; budding yeast ATG2
autophagy-related protein 9 (ATG9, K17907): human ATG9B, ATG9A; budding yeast ATG9
autophagy-related protein 18 (WIPI1_2, ATG18, K17908): human WIPI2, WIPI1; budding yeast ATG18, ATG21
activating molecule in BECN1-regulated autophagy protein 1 (AMBRA1, K17985): human AMBRA1
next to BRCA1 gene 1 protein (NBR1, K17987): human NBR1
novel protein kinase C theta type (PRKCQ, K18052) [EC 2.7.11.13]: human PRKCQ
myotubularin-related protein 3/4 (MTMR3_4, ZFYVE10_11, K18082) [EC 3.1.3.48, 3.1.3.64, 3.1.3.95]: human MTMR3, MTMR4
myotubularin-related protein 14 (MTMR14, K18086) [EC 3.1.3.64, 3.1.3.95]: human MTMR14
run domain Beclin-1 interacting and cysteine-rich containing protein (RUBCN, K19330): human RUBCN
autophagy-related protein 101 (ATG101, K19730): human ATG101
optineurin (OPTN, FIP2, K19946): human OPTN
vacuolar protein sorting-associated protein 11 (VPS11, PEP5, K20179): human VPS11; budding yeast PEP5
vacuolar protein sorting-associated protein 16 (VPS16, K20180): human VPS16; budding yeast VPS16
vacuolar protein sorting-associated protein 18 (VPS18, PEP3, K20181): human VPS18; budding yeast PEP3
vacuolar protein sorting-associated protein 33A (VPS33A, K20182): human VPS33A; budding yeast VPS33
Vam6/Vps39-like protein vacuolar protein sorting-associated protein 39 (VPS39, VAM6, K20183): human VPS39; budding yeast VAM6
vacuolar protein sorting-associated protein 41 (VPS41, K20184): human VPS41; budding yeast VPS41
DEP domain-containing mTOR-interacting protein (DEPTOR, K20402): human DEPTOR
autophagy-related protein 16-2 (ATG16L2, K20868): human ATG16L2
transcription factor SPT20 homolog (SUPT20H, K21245): human SUPT20HL1, SUPT20HL2, SUPT20H
nuclear receptor-binding factor 2 (NRBF2, K21246): human NRBF2
tumor protein p53-inducible nuclear protein 2 (TP53INP2, K21247): human TP53INP2
vacuole membrane protein 1 (VMP1, K21248): human VMP1
UV radiation resistance-associated gene protein (UVRAG, K21249): human UVRAG
proline-rich acidic protein 1 (PRAP1, K21250): human PRAP1
Tax1-binding protein 1 (TAX1BP1, K21347): human TAX1BP1
calcium-binding and coiled-coil domain-containing protein 2 (CALCOCO2, NDP52, K21348): human CALCOCO2
serine/threonine-protein kinase ULK1 (ULK1, K21357) [EC 2.7.11.1]: human ULK1
WD repeat and FYVE domain-containing protein 3 (WDFY3, ALFY, K22262): human WDFY3
WD repeat-containing protein 45 (WDR45, WIPI4, K22991): human WDR45, WDR45B; budding yeast HSV2
pleckstrin homology domain-containing family M member 1 (PLEKHM1, K23282): human PLEKHM1
guanine nucleotide exchange protein C9orf72 (C9ORF72, K23609): human C9orf72
WD repeat-containing protein 41 (WDR41, K23610): human WDR41
guanine nucleotide exchange protein SMCR8 (SMCR8, K23611): human SMCR8
ectopic P granules protein 5 (EPG5, K23883): human EPG5
Golgi reassembly-stacking protein (GORASP, GRASP65_55, K26797): human GORASP2, GORASP1; budding yeast GRH1

Compounds
GDP (C00035)
GTP (C00044)
Phosphatidylethanolamine (C00350)
1-Phosphatidyl-D-myo-inositol (C01194)
1-Phosphatidyl-1D-myo-inositol 3-phosphate (C04549)
Phosphatidylinositol-3,4,5-trisphosphate (C05981)

Network elements (human)
Autophagy-vesicle nucleation/elongation/maturation, mTORC1-PI3KC3-C1 (N00155)
Autophagy-vesicle nucleation/elongation/maturation, LC3-II formation (N00156)
C9orf72-mediated autophagy initiation (N01142)
Autophagy-vesicle nucleation/elongation/maturation, PI3P synthesis by PI3KC3-C1 (N01715)
Autophagy-vesicle nucleation/elongation/maturation, sequestosome-1-like receptor (N01716)
Autophagy-vesicle nucleation/elongation/maturation, PACER-RUBCN-PI3KC3-C2 (N01718)
Autophagosome and lysosome fusion, trans-SNARE (N01720)
Autophagosome and lysosome fusion, tethering factor (N01721)
Autophagosome and lysosome fusion, tethering factor, GRASP55 (N01722)

Related pathways
MAPK signaling pathway (map04010)
Protein processing in endoplasmic reticulum (map04141)
Lysosome (map04142)
mTOR signaling pathway (map04150)
AMPK signaling pathway (map04152)
Insulin signaling pathway (map04910)

Cross-references
GO: 0006914

References
Meijer AJ and Codogno P. Regulation and role of autophagy in mammalian cells. Int J Biochem Cell Biol 36:2445-62 (2004) doi:10.1016/j.biocel.2004.02.002
Deretic V. Autophagy in innate and adaptive immunity. Trends Immunol 26:523-8 (2005) doi:10.1016/j.it.2005.08.003
Levine B and Yuan J. Autophagy in cell death: an innocent convict? J Clin Invest 115:2679-88 (2005) doi:10.1172/JCI26390
Tanida I et al. LC3 conjugation system in mammalian autophagy. Int J Biochem Cell Biol 36:2503-18 (2004) doi:10.1016/j.biocel.2004.05.009
Lum JJ et al. Autophagy in metazoans: cell survival in the land of plenty. Nat Rev Mol Cell Biol 6:439-48 (2005) doi:10.1038/nrm1660
Reggiori F and Klionsky DJ. Autophagosomes: biogenesis from scratch? Curr Opin Cell Biol 17:415-22 (2005) doi:10.1016/j.ceb.2005.06.007
Klionsky DJ and Emr SD. Autophagy as a regulated pathway of cellular degradation. Science 290:1717-21 (2000) doi:10.1126/science.290.5497.1717
Bechet D et al. Lysosomal proteolysis in skeletal muscle. Int J Biochem Cell Biol 37:2098-114 (2005) doi:10.1016/j.biocel.2005.02.029
He C and Klionsky DJ. Regulation mechanisms and signaling pathways of autophagy. Annu Rev Genet 43:67-93 (2009) doi:10.1146/annurev-genet-102808-114910
Yang Z and Klionsky DJ. An overview of the molecular mechanism of autophagy. Curr Top Microbiol Immunol 335:1-32 (2009) doi:10.1007/978-3-642-00302-8_1
Yang Z and Klionsky DJ. Mammalian autophagy: core molecular machinery and signaling regulation. Curr Opin Cell Biol 22:124-31 (2010) doi:10.1016/j.ceb.2009.11.014
Chen Y and Klionsky DJ. The regulation of autophagy - unanswered questions. J Cell Sci 124:161-70 (2011) doi:10.1242/jcs.064576
Mizushima N et al. The role of Atg proteins in autophagosome formation. Annu Rev Cell Dev Biol 27:107-32 (2011) doi:10.1146/annurev-cellbio-092910-154005
Russell RC et al. Autophagy regulation by nutrient signaling. Cell Res 24:42-57 (2014) doi:10.1038/cr.2013.166
Noda NN and Fujioka Y. Atg1 family kinases in autophagy initiation. Cell Mol Life Sci 72:3083-96 (2015) doi:10.1007/s00018-015-1917-z
PubMed ids linked to this entry: 11099404, 15325584, 15325588, 15928708, 15978794, 16099218, 16125113, 16200202, 19653858, 19802558, 20034776, 21187343, 21801009, 24343578, 25948417
